ferredoxin-type protein NapG
KEGG ortholog K02573
Symbol: napG

Functional classification:
* KEGG Orthology (KO) > Not Included in Pathway or Brite > Unclassified: metabolism > Energy metabolism

Genes in model organisms:
* Escherichia coli K-12 MG1655: napG

Cross-references:
* COG: COG1145
